# Cus cation efflux complex
Organism: Escherichia coli K-12
Complex Portal accession: CPX-2254
Also called: Cus cation efflux system; CusABCF; CusABC

Transmembrane complex that mediates resistance to copper and silver by cation efflux directly from the cell using the proton-motive force. Spans the inner membrane, periplasm, and outer membrane. CusF delivers metal ions to the CusCBA tripartite efflux system in the periplasm, CusB then appears to deliver the bound metal ion from CusB to the three-methionine cluster (Met-573, Met-623 and Met-672) inside the periplasmic cleft of CusA from where it is passed into the central funnel of CusA and eventually the CusC channel for final extrusion. Primarily activated under anaerobic conditions by CusR (P0ACZ8) and CusS (P77485) but also expressed under extreme copper stress, in aerobic growth. Member of the heavy-metal efflux resistance-nodulation-cell division (HME-RND) superfamily.

Properties: The fully assembled complex consists of the inner-membrane, substrate-binding transporter, or pump, CusA; the periplasmic membrane fusion protein, or adaptor, CusB; the outer membrane factor, or channel, CusC; and the small, periplasmic, metal-binding protein, or chaperone, CusF. Cu+ and Ag+ ions have been found in complex with CusA, CusB, and CusF. Note, the interaction of cusF with the complex may be relatively transient.

Gene Ontology: copper ion transmembrane transporter activity (GO:0005375); copper ion binding (GO:0005507); response to toxic substance (GO:0009636); silver ion transmembrane transporter activity (GO:0015080); copper ion transmembrane transport (GO:0035434); copper ion export (GO:0060003); silver ion transmembrane transport (GO:1902601)

Components:
1. cusA (Cation efflux system protein CusA, UniProt P38054), 3 copies
2. cusC (Cation efflux system protein CusC, UniProt P77211), 3 copies
3. cusF (Cation efflux system protein CusF, UniProt P77214)
4. cusB (Cation efflux system protein CusB, UniProt P77239), 6 copies

PDB structures: 3ne5
Evidence: biological system reconstruction evidence based on inference from background scientific knowledge used in manual assertion (ECO:0005547)
References: PMID 23122209, PMID 24702006